MNXR205979: reaction in the MetaNetX namespace

Reaction: H(+) (MNXM1) + tetradecanoate (MNXM314) + sn-glycerol 3-phosphate (MNXM66) = 2-tetradecanoyl-sn-glycero-3-phosphate (MNXM481597) + H2O (WATER)
Mass and charge balanced.
Compounds:
- H(+) (MNXM1; mnx:PROTON), H, charge 1, SMILES [H+]
- tetradecanoate (MNXM314; chebi:30807), C14H27O2, charge -1, SMILES CCCCCCCCCCCCCC(=O)[O-]
- sn-glycerol 3-phosphate (MNXM66; chebi:57597), C3H7O6P, charge -2, SMILES O=P([O-])([O-])OC[C@H](O)CO
- 2-tetradecanoyl-sn-glycero-3-phosphate (MNXM481597; slm:000043282), C17H33O7P, charge -2, SMILES CCCCCCCCCCCCCC(=O)O[C@H](CO)COP(=O)([O-])[O-]
- H2O (WATER; mnx:WATER), H2O, charge 0, SMILES [H]O[H]

The same reaction in each source database:
- VMH LPLIPAL2A140: Water + 2-tetradecanoyl-sn-glycerol 3-phosphate => 2 h + tetradecanoate (n-C14:0) + Glycerol 3-phosphate
